Points of action of flavonoids within ERK pathway
The interactions of flavonoids within neuronal signalling pathways. Jeremy P.E. Spencer. Genes Nutr. 2007 Dec;2(3):257-273. PMC2474943, F3

Potential points of action of flavonoids within ERK pathway. ERK1/2 are activated by upstream MAPKK, such as MEK1/2, and MAPKKK, such as c-Raf. MEK1/2 induce ERK1/2 activation via dual phosphorylation on threonine 202 and tyrosine 204 residues within the tripeptide motif TEY. Phosphorylation of ERK leads to the activation of a number of transcription factors, important in controlling differentiation, neuronal survival and various forms of cellular plasticity. For example, ERK activates pro-survival transcription factor CREB, by activating both p90RSK and MSK1/2. Other important targets include, ATF-1, Elk-1 and stat1/3, all of which are implicated in the regulation of various forms of cellular stress, including genotoxic agents, inflammatory cytokines and UV irradiation
